CARD10: innate immunity interactions
Curated in InnateDB. Organism: Homo sapiens.

CARD10 interacts with BCL10 (physical association). two hybrid, kidney cell line, PMID 11259443; coimmunoprecipitation, kidney cell line, PMID 11259443; pull down, PMID 11259443; affinity chromatography technology, PMID 11259443
IKBKG physically interacts with CARD10 (physical interaction). coimmunoprecipitation, kidney cell line, PMID 15184390
IKBKG physically interacts with CARD10 (physical interaction). two hybrid, PMID 15184390; anti tag coimmunoprecipitation, T cell, T-lymphocyte cell line, PMID 15184390; pull down, PMID 15184390